Cyclic AMP-dependent transcription factor ATF-2 (ATF2, UniProt P15336)

Organism: Homo sapiens
EC: 2.3.1.48

Reactions it takes part in:
Cyclic AMP-dependent transcription factor ATF-2 => Cyclic AMP-dependent transcription factor ATF-2 + Phosphate; catalysed by Mitogen-activated protein kinase 11

Regulation:
Mitogen-activated protein kinase 14 with Magnesium activates (+) Cyclic AMP-dependent transcription factor ATF-2

Function:
Transcriptional activator, probably constitutive, which binds to the cAMP-responsive element (CRE) (consensus:5'- GTGACGT[AC][AG]-3'), a sequence present in many viral and cellular promoters. Interaction with JUN redirects JUN to bind to CRES preferentially over the 12-O-tetradecanoylphorbol-13-acetate response elements (TRES) as part of an ATF2/JUN complex